Hsd11b2, hydroxysteroid 11-beta dehydrogenase 2 (Rattus norvegicus)

Lipid-related gene in the LIPID MAPS Proteome Database (LMP012473). Gene ID 25117. UniProt P50233.

Map Location: 19q11-q12
EC Number: 1.1.1.-
Summary: catalyzes the conversion of corticosterone to 11-dehydrocorticosterone [RGD, Feb 2006]
Catalytic Activity: An 11-beta-hydroxysteroid + NAD(+) = an 11- oxosteroid + NADH.
Function: Catalyzes the conversion of cortisol to the inactive metabolite cortisone. Modulates intracellular glucocorticoid levels, thus protecting the nonselective mineralocorticoid receptor from occupation by glucocorticoids.
Similarity: Belongs to the short-chain dehydrogenases/reductases (SDR) family
Subcellular Location: Microsome. Endoplasmic reticulum .
Subunit: Interacts with ligand-free cytoplasmic NR3C2
Tissue Specificity: Highly expressed in kidney, adrenal gland and distal colon. Detected at much lower levels in lung.
KEGG pathways: Aldosterone-regulated sodium reabsorption; C21-Steroid hormone biosynthesis, progesterone => cortisol/cortisone; Steroid hormone biosynthesis
GO function: 11-beta-hydroxysteroid dehydrogenase [NAD(P)] activity (IDA); NAD binding (IDA); oxidoreductase activity (IDA); steroid binding (IPI)
GO process: female pregnancy (IEP); glucocorticoid metabolic process (IDA); metabolic process (IDA); regulation of blood volume by renal aldosterone (IMP); response to drug (IEP); response to food (IEP); response to glucocorticoid (IEP); response to hypoxia (IEP); response to insulin (IEP); response to steroid hormone (IEP)
GO component: cytoplasm (IDA); endoplasmic reticulum (IEA); intracellular membrane-bounded organelle (IDA)
Domains: Glucose/ribitol dehydrogenase; NAD(P)-binding domain; Short-chain dehydrogenase/reductase SDR; Short-chain dehydrogenase/reductase, conserved site